A1BG (alpha-1-B glycoprotein)
Signalling relations curated in SPIKE. Organism: Homo sapiens.

- Interacts with: CRISP3 [PMID 15461460]